EIF4B (eukaryotic translation initiation factor 4B)
Signalling relations curated in SPIKE. Organism: Homo sapiens.

Upstream: CASP3 inhibits (-) EIF4B by proteolytic processing [Bushell 2001, PMID 11274152]
Downstream: EIF4B activates (+) protein translation [Preiss 2003, PMID 14635255]
Downstream: EIF4B activates (+) translation initiation [Preiss 2003, PMID 14635255]
Interacts with: ALK (Y2H) [PMID 17145710]; RPS6KA1 [PMID 16763566]; EIF4B [PMID 8816444]; EIF4B [PMID 8816444]; EIF3A [PMID 8816444]; CAMK2D [PMID 18486612]